Reaction: MobA-M1 + TorD <-> Enzyme-ligand complex (SABIO-RK)

Escherichia coli: molybdenum cofactor guanylyltransferase (EC 2.7.7.77), mobA (P32173), mocA (Q46810), torD (P36662). Source: Molybdopterin dinucleotide biosynthesis in Escherichia coli: identification of amino acid residues of molybdopterin dinucleotide transferases that determine specificity for binding of guanine or cytosine nucleotides (PMID 21081498).
  - MobA-M1 + TorD => Enzyme-ligand complex